Curated chemical-gene interactions, Comparative Toxicogenomics Database
Organism: Homo sapiens

The compound results in decreased expression of mRNA:
- CA9, ACKR3, LOX, VEGFA (PMID 27292261)
- CCND1, ESR1, GREB1, TFF1 (PMID 24874954)
- CCAT1 (PMID 26752646)

The compound results in increased expression of mRNA:
- EPAS1, PFKFB3 (PMID 27292261)
- APOA1 (PMID 21568322)

The compound results in increased activity of protein:
- CASP3, CASP7 (PMID 26911376)

The compound results in increased expression of protein:
- APOA1 (PMID 21568322)

Interactions in context:
- the compound inhibits the reaction [Oxygen deficiency results in increased expression of CA9 mRNA] (PMID 27292261)
- the compound inhibits the reaction [Oxygen deficiency results in increased expression of CXCR7 mRNA] (PMID 27292261)
- [Oxygen deficiency co-treated with the compound] results in increased expression of EPAS1 mRNA (PMID 27292261)
- the compound inhibits the reaction [IL15 protein results in increased expression of IFNG protein] (PMID 29301935)
- the compound inhibits the reaction [Oxygen deficiency results in increased expression of LOX mRNA] (PMID 27292261)
- the compound inhibits the reaction [Oxygen deficiency results in increased expression of MYC mRNA] (PMID 27292261)
- the compound promotes the reaction [Oxygen deficiency results in increased expression of PFKFB3 mRNA] (PMID 27292261)
- the compound inhibits the reaction [Oxygen deficiency results in increased expression of TMEM45A mRNA] (PMID 27292261)
- the compound inhibits the reaction [Oxygen deficiency results in increased expression of VEGFA mRNA] (PMID 27292261)

Effects on cell and tissue processes:
- the compound results in increased cell death, in Thyroid Gland, Cell Line, Tumor (PMID 26911376)
- the compound results in increased cell death, in Bone and Bones, Cell Line, Tumor (PMID 27259270)
- the compound inhibits the reaction [ERG protein results in decreased cell migration], in Prostate, Cell Line, Tumor (PMID 24759320)
- the compound inhibits the reaction [ERG protein results in decreased cell migration], in Prostate, Cell Line, Transformed (PMID 24759320)
- the compound results in decreased cell population proliferation, in Bone and Bones, Cell Line, Tumor (PMID 25944566, 27259270)
- the compound results in decreased cell population proliferation, in Bone and Bones, Tumor Cells, Cultured (PMID 25944566)
- bryostatin 1 promotes the reaction [the compound results in increased release from viral latency], in Cell Line, Transformed (PMID 26225566)
- the compound results in increased release from viral latency, in Jurkat Cells (PMID 22952229)
- the compound results in increased release from viral latency, in Cell Line, Transformed (PMID 26225566)
- prostratin promotes the reaction [the compound results in increased release from viral latency], in Cell Line, Transformed (PMID 26225566)

Compound: molibresib (MeSH C554645)
